Recon3D flux-consistent model: Glycerophospholipid metabolism (part 1 of 2)
Organism: Homo sapiens
165 reactions and 120 genes.

reaction | equation | compartment | EC | gene rule | PMID
Acetylcholinesterase | H2O + Acetylcholine => H+ + Acetate + Choline | extracellular space | 3.1.1.7 | ACHE or ACHE | 11283752, 1517212
Choline O-Acetyltransferase | Acetyl Coenzyme A + Choline <=> Acetylcholine + CoA | nucleus | 2.3.1.6 | CHAT or CHAT or CHAT or CHAT | 10861222
Diacylglycerol Phosphate Kinase (Homo Sapiens) | ATP + Diglyceride => H+ + ADP + Phosphatidate | nucleus | 2.7.1.107 | DGKZ or DGKI | -
Glycerol Kinase | ATP + Glycerol => H+ + ADP + Glycerol 3-Phosphate | mitochondrion | 2.7.1.30 | GK or GK2 or GK or GK3 | 7987308
Mitochondrial Glycerol-3-Phosphate-Dehydrogenase | NAD+ + Glycerol 3-Phosphate => H+ + NADH + Dihydroxyacetone Phosphate | mitochondrion | - | - | 8549872
CDP-Diacylglycerol-Glycerol-3-Phosphate 3-Phosphatidyltransferase | Cytidine-5'-Diphosphate-Diacylglycerol + Glycerol 3-Phosphate => H+ + Cytidine 5'-Monophosphate + Phosphatidyl Glycerol Phosphate | mitochondrion | 2.7.8.5 | PGS1 | 10799718, 12531542, 566612
Transport of Phosphatidyl Glycerol Phosphate, Mitochondrial | H2O + Phosphatidyl Glycerol Phosphate => Orthophosphate + Phosphatidylglycerol | mitochondrion | 3.2.1.18 | - | 22041191
CDP-Diacylglycerol:Phosphatidylglycerol 3-Phosphatidyltransferase | Cytidine-5'-Diphosphate-Diacylglycerol + Phosphatidylglycerol => H+ + Cytidine 5'-Monophosphate + Cardiolipin | mitochondrion | 2.7.8.- | CRLS1 | 10799718, 12531542, 1550861, 566612, 7833797
Platelet-Activating Factor Acetylhydrolase | H2O + 1-Alkyl 2-Acteylglycerol 3-Phosphocholine => H+ + Acetate + 1-Alkyl 2-Lysoglycerol 3-Phosphocholine | extracellular space | 3.1.1.47 | PLA2G7 | 8675689
Choline Phosphatase | H2O + Phosphatidylcholine => H+ + Choline + Phosphatidate | Golgi apparatus | 3.1.4.4 | PLD1 | 11481335, 8530346
Phosphatidylethanolamine N-Methyltransferase | 3 S-Adenosyl-L-Methionine + Phosphatidylethanolamine => 3 S-Adenosyl-L-Homocysteine + 3 H+ + Phosphatidylcholine | endoplasmic reticulum | 2.1.1.17 | PEMT or PEMT or PEMT | 9989271
Choline Phosphatase | H2O + Phosphatidylcholine => H+ + Choline + Phosphatidate | endoplasmic reticulum | 3.1.4.4 | PLD1 | 11481335, 8530346
Phosphatidylserine Decarboxylase | H+ + Phosphatidylserine => CO2 + Phosphatidylethanolamine | mitochondrion | 4.1.1.65 | PISD | 15052331, 9370338
Phosphatidylethanolamine N-Methyltransferase | 3 S-Adenosyl-L-Methionine + Phosphatidylethanolamine => 3 H+ + 3 S-Adenosyl-L-Homocysteine + Phosphatidylcholine | mitochondrion | 2.1.1.17 | PEMT or PEMT or PEMT | 9989271
Choline Phosphatase | H2O + Phosphatidylcholine => H+ + Phosphatidate + Choline | mitochondrion | 3.1.4.4 | PLD1 | 11481335, 8530346
Phosphatidate Cytidylyltransferase | H+ + Phosphatidate + Cytidine-5'-Triphosphate => Diphosphate + Cytidine-5'-Diphosphate-Diacylglycerol | mitochondrion | 2.7.7.41 | CDS1 or CDS2 | -
Diacylglycerol Cholinephosphotransferase | Cytidine-5'-Diphosphate-Ethanolamine + 1,2-Diacyl-Sn-Glycerol (Didodecanoyl, N-C12:0) => H+ + Cytidine 5'-Monophosphate + Phosphatidylethanolamine | extracellular space | 2.7.8.2 | - | 10191259, 12221122
Lipase, Extracellular, Formation of 1-Linoleoylglycerol | H2O + Diglyceride => H+ + R Total + 1-Linoleoylglycerol | extracellular space | 3.1.1.3 | LPL or CEL | 11717312
Lipase, Extracellular, Formation of 1-Oleoylglycerol | H2O + Diglyceride => H+ + R Total + 1-Oleoylglycerol | extracellular space | 3.1.1.3 | LPL or CEL | 11717312
Lipase, Extracellular, Formation of 1-Palmitoylglycerol | H2O + Diglyceride => H+ + R Total + 1-Palmitoylglycerol | extracellular space | 3.1.1.3 | LPL or CEL | 11717312
Lipase, Extracellular, Formation of 1-Stearoylglycerol | H2O + Diglyceride => H+ + R Total + 1-Stearoylglycerol | extracellular space | 3.1.1.3 | LPL or CEL | 11717312
Lipase, Extracellular, Formation of 1-Linoleoylglycerol | H2O + Diglyceride => H+ + R Total + 1-Arachidonoyl Glycerol | extracellular space | 3.1.1.3 | LPL or CEL | 11717312
Formation of O-Arachidonoyl Ethanolamine | H2O + 1-Arachidonoyl-Sn-Glycero-3-Phosphoethanolamine => H+ + Phosphatidate + O-Arachidonoyl Ethanolamine | extracellular space | 3.1.2.2 | PLD1 or PLD2 | 19126434
Formation of C12:0-Ethanolamide | H2O + 1-Didecanoylglycerophosphoethanolamine (C12:0 Pe) => Phosphatidate + C12:0-Ethanolamide, Didecanoyl Ethanolamide | extracellular space | - | PLD1 or PLD2 | 19126434
Formation of Dihomo-Gamma-Linolenoyl Ethanolamide | H2O + 1-Dihomo-Linolenoylglycerophosphoethanolamine (20:3, Delta 8, 11, 14) => Phosphatidate + Dihomo-Gamma-Linolenoyl Ethanolamide | extracellular space | - | PLD1 or PLD2 | 19126434
Formation of Docosahexaenoyl Ethanolamide | H2O + 1-Docosahexenoylglyceroethanolamine (Delta 4, 7, 10, 13, 16, 19), Lpe (22:6) => Phosphatidate + Docosahexaenoyl Ethanolamide | extracellular space | - | PLD1 or PLD2 | 19126434
Formation of Docosatetraenoyl Ethanolamide (22:4, Delta 7, 10, 13, 16) | H2O + 1-Docosatetraenoyglycerophosphoethanolamine (22:4, Delta 7, 10, 13, 16) => Phosphatidate + Docosatetraenoyl Ethanolamide (22:4, Delta 7, 10, 13, 16) | extracellular space | - | PLD1 or PLD2 | 19126434
Formation of Heptadecanoyl Thanolamide (C17:0) | H2O + 1-Pentadecanoylglycerophosphoethanolamine (C15:0 Pe) => Phosphatidate + Heptadecanoyl Thanolamide (C17:0) | extracellular space | - | PLD1 or PLD2 | 19126434
Formation of C16:1-Ethanolamide | H2O + 1-Hexadecenoylglycerophosphoethanolamine (C16:1 Pe, Delta 9) => Phosphatidate + Hexadecenoyl Ethanolamide, C16:1-Ethanolamide (Delta 9) | extracellular space | - | PLD1 or PLD2 | 19126434
Formation of Oleoyl Ethanolamide | H2O + 1-Oleoylglycerophosphoethanolamine (Delta 9) => Phosphatidate + Oleoyl Ethanolamide | extracellular space | - | PLD1 or PLD2 | 19126434
Formation of Linoleoyl Ethanolamide | H2O + 1-Linoleoylglycerophosphoethanolamine (Delta 9,12) => Phosphatidate + Linoleoyl Ethanolamide | extracellular space | - | PLD1 or PLD2 | 19126434
Formation of Pentadecanoyl Thanolamide (C15:0) | H2O + 1-Pentadecanoylglycerophosphoethanolamine (C15:0 Pe) => Phosphatidate + Pentadecanoyl Thanolamide (C15:0) | extracellular space | - | PLD1 or PLD2 | 19126434
Formation of Palmitoylethanolamide | H2O + 1-Palmitoylglycerophosphoethanolamine => Phosphatidate + Palmitoylethanolamide | extracellular space | - | PLD1 or PLD2 | 19126434
Formation of Stearoyl Ethanolamide | H2O + 1-Stearoylglycerophosphoethanolamine => Phosphatidate + Stearoyl Ethanolamide | extracellular space | - | PLD1 or PLD2 | 19126434
Formation of C14:0-Ethanolamide | H2O + 1-Didecanoylglycerophosphoethanolamine (C12:0 Pe) => Phosphatidate + C14:0-Ethanolamide, Tetradecanoyl Ethanolamide | extracellular space | - | PLD1 or PLD2 | 19126434
Formation of C13:0-Ethanolamide | H2O + 1-Tridecanoylglycerophosphoethanolamine (C13:0 Pe) => Phosphatidate + Tridecanoyl Thanolamide (C13:0) | extracellular space | - | PLD1 or PLD2 | 19126434
1-Acylglycerol-3-Phosphate O-Acyltransferase 1 (C18:2) | Lysophosphatidic Acid + Linoleic Coenzyme A => CoA + Phosphatidate | cytosol | - | - | 21749716
Phosphatidate Cytidylyltransferase | H+ + Phosphatidate + Cytidine-5'-Triphosphate => Diphosphate + Cytidine-5'-Diphosphate-Diacylglycerol | cytosol | 2.7.7.41 | CDS1 or CDS2 | -
Phosphatidylinositol Synthase (Homo Sapiens) | Cytidine-5'-Diphosphate-Diacylglycerol + Myo-Inositol <=> H+ + Cytidine 5'-Monophosphate + 1-Phosphatidyl-1D-Myo-Inositol | cytosol | 2.7.8.11 | CDIPT or CDIPT | 2425833
Phosphatidylinositol 4-Kinase | ATP + 1-Phosphatidyl-1D-Myo-Inositol => H+ + ADP + 1-Phosphatidyl-1D-Myo-Inositol 4-Phosphate | cytosol | 2.7.1.67 | PI4KB or PI4K2A or PI4KA | 12324459, 164238, 8662589
Phosphatidylinositol 4-Phosphate 5-Kinase | ATP + 1-Phosphatidyl-1D-Myo-Inositol 4-Phosphate => H+ + ADP + Phosphatidylinositol 4,5-Bisphosphate | cytosol | 2.7.1.68 | PIKFYVE or PIP4K2B or PIKFYVE or PIP4K2C or PIP5K1A or PIP5K1C or PIP5K1B or PIP4K2B or PIP4K2A or PIKFYVE | 164238, 7852364, 8841185, 8955136
Formation of 1-Palmitoylglycerophosphoinositol by Phospholipase A2 | H2O + 1-Phosphatidyl-1D-Myo-Inositol => H+ + R Total 2 Position + 1-Palmitoylglycerophosphoinositol | cytosol | 3.1.1.4 | PLA2G6 or PLA2G2A or PLA2G6 or PLA2G3 or PLA2G4A or PLA2G12A or PLA2G5 or PLA2G2F or PLA2G4B or PLA2G4E | 1464738
Formation of 1-Arachidonoylglycerophosphoinositol by Phospholipase A2 | H2O + 1-Phosphatidyl-1D-Myo-Inositol => H+ + R Total 2 Position + 1-Arachidonoylglycerophosphoinositol | cytosol | 3.1.1.4 | PLA2G6 or PLA2G2A or PLA2G6 or PLA2G3 or PLA2G4A or PLA2G12A or PLA2G5 or PLA2G2F or PLA2G4B or PLA2G4E | 1464738
Formation of Myelin Sheath | 1-Phosphatidyl-1D-Myo-Inositol + Phosphatidylcholine + Phosphatidylethanolamine + Cholesterol + Phosphatidylserine + Sulfatide Galactocerebroside + Sphingomyelin => Myelin Sheath | cytosol | - | - | -
Cardiolipin Synthase (Homo Sapiens) | Cytidine-5'-Diphosphate-Diacylglycerol + Phosphatidylglycerol => H+ + Cytidine 5'-Monophosphate + Cardiolipin | cytosol | 2.3.1.21 | CRLS1 | 10799718
Phosphatidyl-CMP: Glycerophosphate Phosphatidyltransferase | Cytidine-5'-Diphosphate-Diacylglycerol + Glycerol 3-Phosphate => H+ + Cytidine 5'-Monophosphate + Phosphatidyl Glycerol Phosphate | cytosol | 2.7.8.11 | PGS1 | 10799718
Phosphatidylglycerol Phosphate Phosphatase (Homo Sapiens) | H2O + Phosphatidyl Glycerol Phosphate => Orthophosphate + Phosphatidylglycerol | cytosol | 3.1.3.27 | PTPMT1 | 10799718
Lipoprotein Lipase | H2O + Tags-Chylomicron-Pool => 1,2-Diacylglycerol-Chylomicron-Pool + Fatty-Acid-Chylomicron-Pool | extracellular space | 3.1.1.34 | LPL | -
Triacylglycerol Lipase | H2O + 1,2-Diacylglycerol-Chylomicron-Pool => Fatty-Acid-Chylomicron-Pool + Monoacylglycerol-Chylomicron-Pool | extracellular space | 3.1.1.3 | PNPLA4 or LIPE or PNPLA3 or LIPG or AADAC or DAGLA or DAGLB or PNLIPRP2 or LIPC or CEL or PNLIP or PNPLA2 or LIPF or PNLIPRP1 or PNLIPRP3 | -
ATP:Glycerone Phosphotransferase | ATP + Glycerone => H+ + ADP + Dihydroxyacetone Phosphate | extracellular space | 2.7.1.29 | TKFC | -
Choline Phosphotransferase | Cytidine-5'-Diphosphatecholine + Diglyceride => H+ + Cytidine 5'-Monophosphate + Phosphatidylcholine | cytosol | 2.7.8.11 | CEPT1 or CHPT1 | -
Choline Phosphatase | H2O + Phosphatidylcholine => H+ + Phosphatidate + Choline | cytosol | 3.1.4.4 | PLD2 or PLD1 | 9395408, 9582313
Choline O-Acetyltransferase | Acetyl Coenzyme A + Choline <=> CoA + Acetylcholine | cytosol | 2.3.1.6 | CHAT or CHAT or CHAT or CHAT | 10861222
Acetylcholinesterase | H2O + Acetylcholine => H+ + Acetate + Choline | cytosol | 3.1.1.7, 3.1.1.8 | ACHE or BCHE | -
Choline Kinase | ATP + Choline => H+ + ADP + Choline Phosphate | cytosol | 2.7.1.32 | CHKB or CHKA or CHKB or CHKA | -
Choline Phosphate Phosphatase | H2O + Choline Phosphate => Orthophosphate + Choline | cytosol | 3.1.3.75 | PHOSPHO1 | 15175005
Phosphatidylserine Synthase Homo Sapiens | L-Serine + Phosphatidylcholine <=> Choline + Phosphatidylserine | cytosol | 2.7.8.8 | PTDSS1 | -
Phosphatidylserine Synthase Homo Sapiens | L-Serine + Phosphatidylethanolamine <=> Ethanolamine + Phosphatidylserine | cytosol | 2.7.8.8 | PTDSS2 | -
Ethanolamine Kinase | ATP + Ethanolamine => H+ + ADP + Ethanolamine Phosphate | cytosol | 2.7.1.82 | CHKA or ETNK1 or CHKA or ETNK2 or CHKB | -
Ethanolamine Phosphate Phosphatase | H2O + Ethanolamine Phosphate => Orthophosphate + Ethanolamine | cytosol | 3.1.3.75 | PHOSPHO1 | 15175005
Ethanolamine Ammonia-Lyase (Acetaldehyde-Forming) | Ethanolamine => Ammonium + Acetaldehyde | cytosol | 4.3.1.7 | - | -
Phosphoethanolamine Cytidyltransferase | H+ + Cytidine-5'-Triphosphate + Ethanolamine Phosphate => Diphosphate + Cytidine-5'-Diphosphate-Ethanolamine | cytosol | 2.7.7.14 | PCYT2 | -
Ethanolamine Phosphotransferase | Cytidine-5'-Diphosphate-Ethanolamine + Diglyceride => H+ + Cytidine 5'-Monophosphate + Phosphatidylethanolamine | cytosol | 2.7.8.1 | CEPT1 | -
Formation of 1-Oleoylglycerophosphoethanolamine (Delta 9) by Phospholipase A2 | H2O + Phosphatidylethanolamine => H+ + R Total 2 Position + 1-Oleoylglycerophosphoethanolamine (Delta 9) | cytosol | 3.1.1.4 | PLA2G6 or PLA2G2A or PLA2G6 or PLA2G3 or PLA2G4A or PLA2G12A or PLA2G5 or PLA2G2F or PLA2G4B or PLA2G4E | 8171289
Formation of 1-Palmitoylglycerophosphoethanolamine by Phospholipase A2 | H2O + Phosphatidylethanolamine => H+ + R Total 2 Position + 1-Palmitoylglycerophosphoethanolamine | cytosol | 3.1.1.4 | PLA2G6 or PLA2G2A or PLA2G6 or PLA2G3 or PLA2G4A or PLA2G12A or PLA2G5 or PLA2G2F or PLA2G4B or PLA2G4E | 19570538, 18220755
Formation of 2-Linoleoylglycerophosphoethanolamine by Phospholipase A2 | H2O + Phosphatidylethanolamine => H+ + R Total 2 Position + 2-Linoleoylglycerophosphoethanolamine | cytosol | 3.1.1.4 | PLA2G6 or PLA2G2A or PLA2G6 or PLA2G3 or PLA2G4A or PLA2G12A or PLA2G5 or PLA2G2F or PLA2G4B or PLA2G4E | 8171289
Formation of 1-Arachidonoyl-Sn-Glycero-3-Phosphoethanolamine by Phospholipase A2 | H2O + Phosphatidylethanolamine => H+ + R Total 2 Position + 1-Arachidonoyl-Sn-Glycero-3-Phosphoethanolamine | cytosol | 3.1.1.4 | PLA2G6 or PLA2G2A or PLA2G6 or PLA2G3 or PLA2G4A or PLA2G12A or PLA2G5 or PLA2G2F or PLA2G4B or PLA2G4E | 8171289
Formation of 1-Eicosatrienoylglycerophosphoethanolamine (Delta 11, 14, 17), Lpe (20:3) by Phospholipase A2 | H2O + Phosphatidylethanolamine => H+ + R Total 2 Position + 1-Eicosatrienoylglycerophosphoethanolamine (Delta 11, 14, 17), Lpe (20:3) | cytosol | 3.1.1.4 | PLA2G6 or PLA2G2A or PLA2G6 or PLA2G3 or PLA2G4A or PLA2G12A or PLA2G5 or PLA2G2F or PLA2G4B or PLA2G4E | 8171289
Formation of 1-Docosahexenoylglyceroethanolamine (Delta 4, 7, 10, 13, 16, 19), Lpe (22:6) by Phospholipase A2 | H2O + Phosphatidylethanolamine => H+ + R Total 2 Position + 1-Docosahexenoylglyceroethanolamine (Delta 4, 7, 10, 13, 16, 19), Lpe (22:6) | cytosol | 3.1.1.4 | PLA2G6 or PLA2G2A or PLA2G6 or PLA2G3 or PLA2G4A or PLA2G12A or PLA2G5 or PLA2G2F or PLA2G4B or PLA2G4E | 8171289
Formation of 1-Docosatetraenoyglycerophosphoethanolamine (22:4, Delta 7, 10, 13, 16) by Phospholipase A2 | H2O + Phosphatidylethanolamine => H+ + R Total 2 Position + 1-Docosatetraenoyglycerophosphoethanolamine (22:4, Delta 7, 10, 13, 16) | cytosol | 3.1.1.4 | PLA2G6 or PLA2G2A or PLA2G6 or PLA2G3 or PLA2G4A or PLA2G12A or PLA2G5 or PLA2G2F or PLA2G4B or PLA2G4E | 8171289
Formation of 1-Dihomo-Linolenoylglycerophosphoethanolamine (20:3, Delta 8, 11, 14) by Phospholipase A2 | H2O + Phosphatidylethanolamine => H+ + R Total 2 Position + 1-Dihomo-Linolenoylglycerophosphoethanolamine (20:3, Delta 8, 11, 14) | cytosol | 3.1.1.4 | PLA2G6 or PLA2G2A or PLA2G6 or PLA2G3 or PLA2G4A or PLA2G12A or PLA2G5 or PLA2G2F or PLA2G4B or PLA2G4E | 8171289
Formation of 1-Didecanoylglycerophosphoethanolamine (C12:0 Pe) by Phospholipase A2 | H2O + Phosphatidylethanolamine => H+ + R Total 2 Position + 1-Didecanoylglycerophosphoethanolamine (C12:0 Pe) | cytosol | 3.1.1.4 | PLA2G6 or PLA2G2A or PLA2G6 or PLA2G3 or PLA2G4A or PLA2G12A or PLA2G5 or PLA2G2F or PLA2G4B or PLA2G4E | 8171289
Formation of 1-Myristoylglycerophosphoethanolamine (C14:0 Pe) by Phospholipase A2 | H2O + Phosphatidylethanolamine => H+ + R Total 2 Position + 1-Myristoylglycerophosphoethanolamine (C14:0 Pe) | cytosol | 3.1.1.4 | PLA2G6 or PLA2G2A or PLA2G6 or PLA2G3 or PLA2G4A or PLA2G12A or PLA2G5 or PLA2G2F or PLA2G4B or PLA2G4E | 8171289
Formation of 1-Hexadecenoylglycerophosphoethanolamine (C16:1 Pe, Delta 9) by Phospholipase A2 | H2O + Phosphatidylethanolamine => H+ + R Total 2 Position + 1-Hexadecenoylglycerophosphoethanolamine (C16:1 Pe, Delta 9) | cytosol | 3.1.1.4 | PLA2G6 or PLA2G2A or PLA2G6 or PLA2G3 or PLA2G4A or PLA2G12A or PLA2G5 or PLA2G2F or PLA2G4B or PLA2G4E | 8171289
Formation of 1-Tridecanoylglycerophosphoethanolamine (C13:0 Pe) by Phospholipase A2 | H2O + Phosphatidylethanolamine => H+ + R Total 2 Position + 1-Tridecanoylglycerophosphoethanolamine (C13:0 Pe) | cytosol | 3.1.1.4 | PLA2G6 or PLA2G2A or PLA2G6 or PLA2G3 or PLA2G4A or PLA2G12A or PLA2G5 or PLA2G2F or PLA2G4B or PLA2G4E | 8171289
Formation of 1-Pentadecanoylglycerophosphoethanolamine (C15:0 Pe) by Phospholipase A2 | H2O + Phosphatidylethanolamine => H+ + R Total 2 Position + 1-Pentadecanoylglycerophosphoethanolamine (C15:0 Pe) | cytosol | 3.1.1.4 | PLA2G6 or PLA2G2A or PLA2G6 or PLA2G3 or PLA2G4A or PLA2G12A or PLA2G5 or PLA2G2F or PLA2G4B or PLA2G4E | 8171289
Formation of 1-Heptadecanoylglycerophosphoethanolamine (C17:0 Pe) by Phospholipase A2 | H2O + Phosphatidylethanolamine => H+ + R Total 2 Position + 1-Heptadecanoylglycerophosphoethanolamine (C17:0 Pe) | cytosol | 3.1.1.4 | PLA2G6 or PLA2G2A or PLA2G6 or PLA2G3 or PLA2G4A or PLA2G12A or PLA2G5 or PLA2G2F or PLA2G4B or PLA2G4E | 8171289
Formation of 1-Linoleoylglycerophosphoethanolamine (Delta 9, 12) by Phospholipase A2 | H2O + Phosphatidylethanolamine => H+ + R Total 2 Position + 1-Linoleoylglycerophosphoethanolamine (Delta 9,12) | cytosol | 3.1.1.4 | PLA2G6 or PLA2G2A or PLA2G6 or PLA2G3 or PLA2G4A or PLA2G12A or PLA2G5 or PLA2G2F or PLA2G4B or PLA2G4E | 8171289
Phospholipase D | H2O + Phosphatidylethanolamine => H+ + Ethanolamine + Phosphatidate-Ld-Pe-Pool | cytosol | 3.1.4.4 | PLD1 or PLD3 or PLD2 or PLD4 | 1869526
Phosphatidate Phosphatase | H2O + Phosphatidate-Ld-Pe-Pool => Orthophosphate + 1,2-Diacylglycerol-Ld-Pe-Pool | cytosol | 3.1.3.4 | PLPP1 or LPIN2 or PLPPR2 or PLPPR4 or PLPPR3 or LPIN3 or LPIN1 or PLPP2 or PLPP5 or PLPP3 or PLPP4 | 8403799, 9370313
Ethanolaminephosphotransferase | Cytidine-5'-Diphosphate-Ethanolamine + 1,2-Diacylglycerol-Ld-Pe-Pool => H+ + Cytidine 5'-Monophosphate + Phosphatidylethanolamine | cytosol | 2.7.8.1 | CEPT1 or SELENOI | 17132865
S-Adenosyl-L-Methionine:Phosphatidylethanolamine N-Methyltransferase | S-Adenosyl-L-Methionine + Phosphatidylethanolamine => 2 H+ + S-Adenosyl-L-Homocysteine + Pe-Nme-Ld-Pool | cytosol | 2.1.1.17 | PEMT | -
S-Adenosyl-L-Methionine:Phosphatidyl-N-Methylethanolamine N-Methyltransferase | S-Adenosyl-L-Methionine + Pe-Nme-Ld-Pool => H+ + S-Adenosyl-L-Homocysteine + Phosphatidyl-N-Dimethylethanolamine | cytosol | 2.1.1.17 | PEMT | 12431977
S-Adenosyl-L-Methionine:Phosphatidyl-N-Dimethylethanolamine N-Methyltransferase | S-Adenosyl-L-Methionine + Phosphatidyl-N-Dimethylethanolamine => S-Adenosyl-L-Homocysteine + Phosphatidylcholine | cytosol | 2.1.1.17 | PEMT | 12431977
S-Adenosyl-L-Methionine:Ethanolamine-Phosphate N-Methyltransferase | S-Adenosyl-L-Methionine + Ethanolamine Phosphate <=> H+ + S-Adenosyl-L-Homocysteine + N-Methylethanolaminium Phosphate | cytosol | 2.1.1.103 | - | 2403362
Phospholipase A2 | H2O + Phosphatidylcholine => H+ + R Total 2 Position + 1-Acyl-Sn-Glycero-3-Phosphocholine | cytosol | 3.1.1.4 | PLA2G6 or PLA2G2A or PLA2G6 or PLA2G3 or PLA2G4A or PLA2G12A or PLA2G5 or PLA2G2F or PLA2G4B or PLA2G4E | 9272153, 9417066
Lysophospholipase | H2O + 1-Acyl-Sn-Glycero-3-Phosphocholine => H+ + R Total + Glycerophosphocholine | cytosol | - | PLA2G4A or CLC or LGALS13 | 9430701
Glycerophosphocholine Phosphodiesterase | H2O + Glycerophosphocholine => H+ + Choline + Glycerol 2-Phosphate | cytosol | 3.1.4.2 | GPCPD1 | 182119, 3829393
Glycerophosphodiester Phosphodiesterase (Glycerophosphocholine) | H2O + Glycerophosphocholine => H+ + Choline + Glycerol 3-Phosphate | cytosol | 3.1.4.46 | - | -